Reaction: Acyl-CoA + 2-Acyl-sn-glycerol 3-phosphate <-> Coenzyme A + 1,2-Diacyl-sn-glycerol 3-phosphate (SABIO-RK)